Pathway figure: Complement pathways
Paper: A single-cell lung atlas of complement genes identifies the mesothelium and epithelium as prominent sources of extrahepatic complement proteins. Neha Chaudhary, et al. Mucosal Immunol. 2022 Jun 7 ;15(5):927-939. PMC9173662, F1
Automatic matches of the figure's words to Homo sapiens gene names (unchecked): CRP, C1R, C1S, C2, CD46, C4A, C4B, CD55, CFHR1, C3, C5, VTN, CLU, CPB2, CPN1, CPN2, CFH

Caption: The complement system is activated when its proteins encounter pathogens or damaged/infected self-cells and recognize a pattern on the surface of these cells. These events trigger the activation of complement through one of three pathways: the classical pathway (CP), the lectin pathway (LP) and the alternative pathway (AP). CP can be triggered by antigen-antibody (Ag-Ab) complexes, microbes, apoptotic cells, or short-chain pentraxins (e.g., C-reactive protein [CRP], serum amyloid P [SAP]) binding to the C1Q-C1R-C1S complex. This binding cleaves complement C4 and C2 to their respective peptide fragments and leads to the formation of the CP C3 convertase, C4b2b, and the C5 convertase (C4b2bC3b). LP is activated by attachment of mannose-binding lectin to cell surface carbohydrates on the pathogen and pathogen associated molecular patterns (PAMPs). This results in the MASP1 and MASP2 serine proteases, associated with the lectin pattern recognition molecules (MBL, ficolin), facilitating C3 convertase (C4b2b) and C5 convertase (C4b2bC3b) formation by cleaving C4 and C2 to peptide fragments. AP is activated in response to cellular damage and mediated by spontaneous hydrolysis of C3 or stimulation of C3 by properdin (P/CFP). The hydrolyzed C3 then forms a complex with factor B (B/CFB) and factor D (D/CFD) to form the AP C3 convertase (C3bBb). The CP, LP and AP C3 convertases can cleave C3 into C3a (anaphylatoxin) and C3b (opsonin) peptide fragments. Two C3b molecules can further associate with the factor B peptide Bb to form the AP C5 convertase C3bBb3b. The C5 convertases cleave C5 into C5a (anaphylatoxin) and C5b peptide fragments. The C5b fragment forms a membrane attack complex (MAC) together with C6–C9 complement component proteins that insert into the pathogen cell membrane, forming a pore and leading to cell lysis. C3a and C5a mediate phagocytosis, chemotaxis of immune cells and immunomodulation by binding to their respective G-protein coupled transmembrane receptors (C3AR1, C5AR1, C5AR2). Complement regulators such as CD46, CD55, CD59b (all membrane-anchored), C1-INH, sMAP, MAP-1, factor H (CFH), factor I (CFI) and carboxypeptidases (CPN1, CPN2, CPB2) closely monitor and modulate the complement activation and propagation,,.
